# n Phosphatidylglycerol + GroP-Gal-Glc-DAG <=> n 1,2-Diacyl-sn-glycerol + Polyglycerolphosphate lipoteichoic acid
KEGG reaction R12813

## Equation
n Phosphatidylglycerol + GroP-Gal-Glc-DAG <=> n 1,2-Diacyl-sn-glycerol + Polyglycerolphosphate lipoteichoic acid

## Compounds
* Phosphatidylglycerol (C00344, C8H13O10PR2)
* 1,2-Diacyl-sn-glycerol (C00641, C5H6O5R2)

## Pathways
* Teichoic acid biosynthesis (map00552)

## Orthologs
* lipoteichoic acid synthase (ltaS, K19005)
